26S proteasome-mediated protein degradation
KEGG network element N01029, Homo sapiens
Type: Reference

## Definition
(Protein+UB) -- 26S -> Peptide

## Steps
Step 1: (Protein+UB) (Protein+(RPS27A, UBA52, UBB, UBC)) is converted or moved to Peptide by 26S (PSMA6+PSMA2+PSMA4+PSMA7+PSMA8+PSMA5+PSMA1+PSMA3+PSMB6+PSMB7+PSMB3+PSMB2+PSMB5+PSMB1+PSMB4+PSMC2+PSMC1+PSMC4+PSMC6+PSMC3+PSMC5+PSMD2+PSMD1+PSMD3+PSMD9+PSMD12+PSMD11+PSMD6+PSMD7+PSMD13+PSMD4+PSMD14+PSMD8+ADRM1+SEM1).

## Metabolites
- Protein (C00017)
- Peptide (C00012)

## Genes
- RPS27A; ribosomal protein S27a (GeneID 6233)
- UBA52; ubiquitin A-52 residue ribosomal protein fusion product 1 (GeneID 7311)
- UBB; ubiquitin B (GeneID 7314)
- UBC; ubiquitin C (GeneID 7316)
- PSMA6; proteasome 20S subunit alpha 6 (GeneID 5687)
- PSMA2; proteasome 20S subunit alpha 2 (GeneID 5683)
- PSMA4; proteasome 20S subunit alpha 4 (GeneID 5685)
- PSMA7; proteasome 20S subunit alpha 7 (GeneID 5688)
- PSMA8; proteasome 20S subunit alpha 8 (GeneID 143471)
- PSMA5; proteasome 20S subunit alpha 5 (GeneID 5686)
- PSMA1; proteasome 20S subunit alpha 1 (GeneID 5682)
- PSMA3; proteasome 20S subunit alpha 3 (GeneID 5684)
- PSMB6; proteasome 20S subunit beta 6 (GeneID 5694)
- PSMB7; proteasome 20S subunit beta 7 (GeneID 5695)
- PSMB3; proteasome 20S subunit beta 3 (GeneID 5691)
- PSMB2; proteasome 20S subunit beta 2 (GeneID 5690)
- PSMB5; proteasome 20S subunit beta 5 (GeneID 5693)
- PSMB1; proteasome 20S subunit beta 1 (GeneID 5689)
- PSMB4; proteasome 20S subunit beta 4 (GeneID 5692)
- PSMC2; proteasome 26S subunit, ATPase 2 (GeneID 5701)
- PSMC1; proteasome 26S subunit, ATPase 1 (GeneID 5700)
- PSMC4; proteasome 26S subunit, ATPase 4 (GeneID 5704)
- PSMC6; proteasome 26S subunit, ATPase 6 (GeneID 5706)
- PSMC3; proteasome 26S subunit, ATPase 3 (GeneID 5702)
- PSMC5; proteasome 26S subunit, ATPase 5 (GeneID 5705)
- PSMD2; proteasome 26S subunit, non-ATPase 2 (GeneID 5708)
- PSMD1; proteasome 26S subunit, non-ATPase 1 (GeneID 5707)
- PSMD3; proteasome 26S subunit, non-ATPase 3 (GeneID 5709)
- PSMD9; proteasome 26S subunit, non-ATPase 9 (GeneID 5715)
- PSMD12; proteasome 26S subunit, non-ATPase 12 (GeneID 5718)
- PSMD11; proteasome 26S subunit, non-ATPase 11 (GeneID 5717)
- PSMD6; proteasome 26S subunit, non-ATPase 6 (GeneID 9861)
- PSMD7; proteasome 26S subunit, non-ATPase 7 (GeneID 5713)
- PSMD13; proteasome 26S subunit, non-ATPase 13 (GeneID 5719)
- PSMD4; proteasome 26S subunit, non-ATPase 4 (GeneID 5710)
- PSMD14; proteasome 26S subunit, non-ATPase 14 (GeneID 10213)
- PSMD8; proteasome 26S subunit, non-ATPase 8 (GeneID 5714)
- ADRM1; adhesion regulating molecule 1 (GeneID 11047)
- SEM1; SEM1 26S proteasome complex subunit (GeneID 7979)

## Network maps
- Alzheimer disease (nt06460)
- Parkinson disease (nt06463)
- Amyotrophic lateral sclerosis (nt06464)
- Huntington disease (nt06461)
- Prion disease (nt06465)
- Pathways of neurodegeneration (nt06466)

## Pathways
- Proteasome (hsa03050)

## References
- Marshall RS and Vierstra RD. Dynamic Regulation of the 26S Proteasome: From Synthesis to Degradation. Front Mol Biosci 6:40 (2019) doi:10.3389/fmolb.2019.00040
- Almond JB and Cohen GM. The proteasome: a novel target for cancer chemotherapy. Leukemia 16:433-43 (2002) doi:10.1038/sj.leu.2402417
- Hurst-Kennedy J et al. Ubiquitin C-terminal hydrolase l1 in tumorigenesis. Biochem Res Int 2012:123706 (2012) doi:10.1155/2012/123706
